# esrR regulon

Organism: Corynebacterium glutamicum ATCC 13032
Source: Abasy Atlas

Activated targets (26):
- dnaJ2 (cg3098), molecular chaperone DnaJ: strong evidence
- rosR (cg1324), MarR family transcriptional regulator: strong evidence
- cg0707, two component sensor kinase: strong evidence
- cg0706: strong evidence
- esrR (cg0709), two component response regulator: strong evidence
- clpB (cg3079), ATP-dependent protease: strong evidence
- cg3142, hypothetical protein: strong evidence
- cg0781, membrane protein: strong evidence
- cg1325: strong evidence
- cg3320, ABC-type transport system, involved in lipoprotein release, permease component: strong evidence
- cg2811: strong evidence
- cg2812: strong evidence
- cg3264, hypothetical protein: strong evidence
- cg3322: strong evidence
- cg0452, hypothetical protein: strong evidence
- cg3077: strong evidence
- hspR (cg3097), transcriptional regulator MERR family: strong evidence
- cg0451: strong evidence
- cg3078, hypothetical protein: strong evidence
- grpE (cg3099), heat shock protein GrpE: strong evidence
- cg2444, hypothetical protein: strong evidence
- cg2684, DedA family membrane protein: strong evidence
- cg0710, hypothetical protein: strong evidence
- cg3321, ABC-type transport system, involved in lipoprotein release, ATPase component: strong evidence
- dnaK (cg3100), molecular chaperone DnaK: strong evidence
- cg3143, hypothetical protein: strong evidence

Repressed targets (1):
- nlpC (cg2402), NPL/P60 family protein: strong evidence

Regulator gene: cg0709
